Candidate Homo sapiens genes, from OCR of the figure and alias matching: MAPK11, MAPK8, ATR, ATM, MAPK9, TP53, MAPK3, PTBP2, MAPK13, MAPK14, MAPK1, MAPK12, NFKB1, MAPK10

Caption: Oxidative stress-induced pathways of pPROM and spontaneous PTB with intact membranes. Risk factors of pPROM and PTB – like infection, obesity, poor nutrition, stress, behavioral risk factors (cigarette smoking, drinking, and drug abuse) – can cause oxidative stress (OS) in human fetal membranes that leads to OS-induced damages to all major cellular elements (lipids, proteins, and nucleic acid). Damages to DNA are especially lethal to fetal membranes and placental cells because they lead to oxidation of guanine base, resulting in mutagenic 8-OxoG formation. Telomeres are rich in G bases, and oxidation G bases lead to telomere attrition as a part of damage repair [base excision repair (BER)]. The pathway of pPROM and PTB may be delineated at this stage based on the type of risk and the type of OS response: overwhelming OS (chronic OS with smoking, alcohol use, obesity, poor nutrition, etc.) vs. infection/inflammation-related acute OS by fetal cells or immunocytes. Overwhelming OS can lead to persistent DNA damage and telomere reduction, 8-OxoG formation, resulting in DNA damage foci (DDF) formation. Telomere-dependent pathway – when OS is too high to be controlled by antioxidant mechanisms of the intrauterine tissues, especially fetal membranes, a telomere-dependent pathway arises where either OS itself or damaged DNA and other cellular elements can trigger p38MAPK activation either through NF-κB activation or direct cellular senescence. This is characterized by rounded, swollen organelles, and nuclear condensates. Additionally, senescing cells generate a unique set of biomarkers (senescence-associated secretory phenotype – SASP). SASP is characterized by cytokines, chemokines, matrix metalloproteinases, growth and angiogenic factors, and eicosanoids, all of which are involved in promoting labor. Telomere-independent pathway – in this pathway, oxidized Gs are excised from the damaged region by 8-oxoguanine glycosylase (OGG1) as a part of BER. 8-OxoG:OGG1 complex then activates Ras-GTPase and either promotes p53-mediated apoptosis or NF-κB-mediated inflammation. The exact mechanism of this switch is still unclear. Apoptosis is previously linked to pPROM. The latter pathway of NF-κB-mediated inflammation can be linked mostly to PTB with intact membranes.
Paper: Oxidative Stress Damage as a Detrimental Factor in Preterm Birth Pathology. Ramkumar Menon. Front Immunol. 2014;5:567. PMC4228920, F5
Pathway figure: Oxidative stress-induced pathways of pPROM and spontaneous PTB with intact membranes
